Curated lipid reactions of one Saccharomyces cerevisiae S288c enzyme (SwissLipids):

1. ATP + ethanolamine => ADP + phosphoethanolamine + H+ (RHEA:13070)
2. ATP + choline => ADP + H+ + choline phosphate (RHEA:12838)

Name of this entry: EKI1 (Ethanolamine kinase, Q03764), Saccharomyces cerevisiae S288c.